TAF2 (TAF2 RNA polymerase II, TATA box binding protein (TBP)-associated factor, 150kDa)
Signalling relations curated in SPIKE. Organism: Homo sapiens.

- Member of: TAFs (family)
- Interacts with: TAF1 (IP) [PMID 16713569]